MNXR109475: 1,2-dihydroxy-6-methylcyclohexa-3,5-dienecarboxylate:NAD+ oxidoreductase (decarboxylating)

Reaction: 3-methylcatechol (MNXM1064) + NADH (MNXM10) + CO2 (MNXM13) = 1,6-dihydroxy-2-methylcyclohexa-2,4-dienecarboxylate (MNXM732805) + NAD(+) (MNXM8)
Mass and charge balanced.
Compounds:
- 3-methylcatechol (MNXM1064; chebi:18404), C7H8O2, charge 0, SMILES CC1=CC=CC(O)=C1O
- NADH (MNXM10; chebi:57945), C21H27N7O14P2, charge -2, SMILES NC(=O)C1=CN([C@@H]2O[C@H](COP(=O)([O-])OP(=O)([O-])OC[C@H]3O[C@@H](N4C=NC5=C4N=CN=C5N)[C@H](O)[C@@H]3O)[C@@H](O)[C@H]2O)C=CC1
- CO2 (MNXM13; chebi:16526), CO2, charge 0, SMILES O=C=O
- 1,6-dihydroxy-2-methylcyclohexa-2,4-dienecarboxylate (MNXM732805; chebi:57640), C8H9O4, charge -1, SMILES CC1=CC=CC(O)C1(O)C(=O)[O-]
- NAD(+) (MNXM8; chebi:57540), C21H26N7O14P2, charge -1, SMILES NC(=O)C1=CC=C[N+]([C@@H]2O[C@H](COP(=O)([O-])OP(=O)([O-])OC[C@H]3O[C@@H](N4C=NC5=C4N=CN=C5N)[C@H](O)[C@@H]3O)[C@@H](O)[C@H]2O)=C1
EC numbers: 1.3.1.68 (1,2-dihydroxy-6-methylcyclohexa-3,5-dienecarboxylate dehydrogenase)

The same reaction in each source database:
- KEGG R05314 (1,2-dihydroxy-6-methylcyclohexa-3,5-dienecarboxylate:NAD+ oxidoreductase (decarboxylating)): 1,2-Dihydroxy-6-methylcyclohexa-3,5-dienecarboxylate + NAD+ <=> 2,3-Dihydroxytoluene + NADH + CO2 + H+
- MetaCyc 1.3.1.68-RXN: NAD+ + 1,2-dihydroxy-6-methylcyclohexa-3,5-dienecarboxylate = CO2 + NADH + 3-methylcatechol
- Rhea 15657: 1,6-dihydroxy-2-methylcyclohexa-2,4-dienecarboxylate + NAD(+) = 3-methylcatechol + CO2 + NADH
- ModelSEED rxn03625 (1,2-Dihydroxy-6-methylcyclohexa-3,5-dienecarboxylate:NAD+ oxidoreductase (decarboxylating); 1,2-Dihydroxy-6-methylcyclohexa-3,5-dienecarboxylate:NAD+; 1,2-dihydroxy-6-methylcyclohexa-3,5-dienecarboxylate dehydrogenase; 1,2-dihydroxy-6-methylcyclohexa-3,5-dienecarboxylate:NAD+ oxidoreductase (decarboxylating); R05314; oxidoreductase (decarboxylating)): NAD + 1,2-Dihydroxy-6-methylcyclohexa-3,5-dienecarboxylate = NADH + CO2 + 3-Methylcatechol
